PDGFB: pathway-derived functional interactions
Reactome functional interaction network. Organism: Homo sapiens.

PDGFB acts on [activation, catalysis] HRAS, KRAS, NRAS.
PDGFB acts on [activation, same complex, same reaction, shared input] BLK, FGR, FYN, HCK, LCK, LYN, SRC, YES1.
PDGFB acts on [activation, same complex, shared input] BCAR1, CRK, NCK1, NCK2, PIK3CA, PIK3R1, STAT1, STAT3, STAT5A, STAT5B.
PDGFB acts on [activation] ACTR2, ACTR3, AKT1, ARPC1B, ARPC2, ARPC3, ARPC4, ARPC5, DOK1, JAK2, PAG1, PAK1, RAB5A, SPHK1.
PDGFB acts on [catalysis, inhibition, same complex, shared input] PDGFRA.
PDGFB acts on and is acted on by [activation] RAC1.
PDGFB acts on and is acted on by [catalysis, same complex, shared input] PDGFA.
PDGFB acts on and is inhibited (-) by [activation, inhibition] SLA.
PDGFB is acted on by [activation, same complex, shared input] PTPN11.
PDGFB is acted on by [activation, same reaction] AFDN.
PDGFB is acted on by [activation] ABL1, IL1RAP, IL1RL1, IL33, IRAK1, IRAK4, MYD88, PTPN1, PTPN2, PTPRJ, TRAF6.
PDGFB is acted on by [catalysis] FURIN, PTPN12.
PDGFB is acted on by [expression control] EGR1, ELK1, NFKB1, SP1, SP3.
PDGFB is functionally linked, without direction, to [same complex, shared input] CBL, COL4A1, COL4A2, COL4A3, COL4A4, COL4A5, COL6A1, COL6A2, COL6A3, COL9A1, COL9A2, COL9A3, CRKL, DNM2, DOCK4, GAB1, GRB10, GRB2, GRB7, HSPG2, ITGAV, ITGB3, LRP1, NHERF1, NHERF2, PIK3CB, PIK3R2, PLCG1, PTEN, RAPGEF1, RASA1, S1PR1, SHC1, SOS1, SPP1, STAT6, THBS1, THBS2, THBS3, THBS4, WASL.
PDGFB is functionally linked, without direction, to [same reaction] EIF2AK2, GNAI1, GNAI2, GNAI3, GNAO1, GNAZ, MAPK1, MAPK3, NECTIN3, S1PR3.
PDGFB is inhibited by (-) [inhibition, same complex, shared input] PDGFRB.